MNXR128038: RXN-10688.c

Reaction: hexanoyl-CoA + 2 malonyl-CoA + 2 H(+) = 2 CO2 + 4-hydroxy-6-pentylpyran-2-one + 3 CoA
Mass and charge balanced.
EC numbers: 2.3.1; 2.3.1.-; 2.3.1.206 (3,5,7-trioxododecanoyl-CoA synthase)

The same reaction in each source database:
- MetaCyc RXN-10688: hexanoyl-CoA + 2 malonyl-CoA + H2O => triketide 2-pyrone + 3 coenzyme A + 2 CO2 + OH-
- Rhea 43452: hexanoyl-CoA + 2 malonyl-CoA + 2 H(+) = 4-hydroxy-6-pentylpyran-2-one + 2 CO2 + 3 CoA
- SABIO-RK 15607: 2 Malonyl-CoA + Hexanoyl-CoA = 3 Coenzyme A + 2 CO2 + Hexanoyl triketide pyrone
- ModelSEED rxn21043 (RXN-10688.c): 2 H+ + 2 Malonyl-CoA + Hexanoyl-CoA = 3 CoA + 2 CO2 + triketide pyrone
